Organism: Rhizobium meliloti (strain 1021) (Ensifer meliloti) (Sinorhizobium meliloti)

Member: 7-cyano-7-deazaguanine synthase, gene queC (RB1063), UniProt Q92UN9, EC 6.3.4.20
  7-carboxy-7-carbaguanine + NH4(+) + 2 ATP => 7-cyano-7-carbaguanine + 2 AMP + 2 diphosphate + 2 H(+) [RHEA:27982]
  7-carboxy-7-carbaguanine + ATP + H(+) => 7-carboxyadenylyl-7-carbaguanine + diphosphate [RHEA:85175]
  7-carboxyadenylyl-7-carbaguanine + NH4(+) => 7-amido-7-carbaguanine + AMP + 2 H(+) [RHEA:85179]
  7-amido-7-carbaguanine + ATP => 7-iminomethyladenylyl-7-carbaguanine + diphosphate [RHEA:85183]
  7-iminomethyladenylyl-7-carbaguanine => 7-cyano-7-carbaguanine + AMP + H(+) [RHEA:85187]
  Cofactors: Zn(2+)
  Evidence for the pathway: by sequence model

Pathway: 7-cyano-7-deazaguanine biosynthesis (purine metabolism) in Rhizobium meliloti (strain 1021) (Ensifer meliloti) (Sinorhizobium meliloti).
